MNXR178419: RXN0-3021.c

Reaction: EG11519-MONOMER (MNXM511686) + Ni(2+) (MNXM731950) = MONOMER0-1781 (MNXM570863)
Not balanced or not checked.
Compounds:
- EG11519-MONOMER (MNXM511686; seedM:cpd29231)
- Ni(2+) (MNXM731950; chebi:49786), Ni, charge 2, SMILES [Ni+2]
- MONOMER0-1781 (MNXM570863; seedM:cpd29367)

The same reaction in each source database:
- ModelSEED rxn28647 (RXN0-3021.c): Ni2+ + EG11519-MONOMER = MONOMER0-1781
